Regulator: EIF4B
Type: protein
Organism: Homo sapiens
Identifier: P23588
Protein name: Eukaryotic translation initiation factor 4B

Targets:
EIF4B up-regulates the activity of EIF4A1 by binding. PMID 11418588
EIF4B is a component of 48S_initiation_complex (complex). PMID 35489072